ML 7
Canis lupus familiaris, Comparative Toxicogenomics Database, MeSH C070571

Interactions in context:
- [ML 7 results in decreased activity of MYLK protein] affects the reaction [ABCB1 protein affects the transport of Digoxin] (PMID 20510202)
